Organism: Homo sapiens

Receptors in cell-cell communication lists:
1. GPR183 (G protein-coupled receptor 183): listed by MetaLinksDB; metabolite activation
2. RORA (Nuclear receptor ROR-alpha): listed by MetaLinksDB; metabolite binding; score 635
3. RORC (Nuclear receptor ROR-gamma): listed by MetaLinksDB; metabolite binding; score 655

Ligand: 7beta-Hydroxycholesterol